MNXR114940: androstene-3,17-dione hydroxylase

Reaction: testololactone + Acceptor + H2O = a reduced two electron carrier + androst-4-ene-3,17-dione + O2
Not balanced or not checked.
Compounds:
- testololactone (MNXM1052; chebi:18084), C19H26O3, charge 0, SMILES C[C@]12CCC(=O)C=C1CC[C@@H]1[C@@H]2CC[C@]2(C)OC(=O)CC[C@@H]12
- Acceptor (MNXM8975; keggC:C00028)
- H2O (WATER; mnx:WATER), H2O, charge 0, SMILES [H]O[H]
- a reduced two electron carrier (MNXM36; metacycM:Donor-H2), H4*, charge 0, SMILES [H][*]([H])([H])[H]
- androst-4-ene-3,17-dione (MNXM730402; chebi:16422), C19H26O2, charge 0, SMILES C[C@]12CCC(=O)C=C1CC[C@@H]1[C@@H]2CC[C@]2(C)C(=O)CC[C@@H]12
- O2 (MNXM735438; chebi:15379), O2, charge 0, SMILES O=O
EC numbers: 1.14.99.12 (androst-4-ene-3,17-dione monooxygenase)

The same reaction in each source database:
- MetaCyc 1.14.99.12-RXN: androstenedione + dioxygen + a reduced two electron carrier => testololactone + H2O + an oxidized electron carrier
- ModelSEED rxn17129 (androstene-3,17-dione hydroxylase; 1.14.99.12-RXN.c; 4-androstene-3,17-dione monooxygenase; androst-4-ene-3,17-dione 17-oxidoreductase; androst-4-ene-3,17-dione hydroxylase; androst-4-ene-3,17-dione monooxygenase; androst-4-ene-3,17-dione-hydrogen-donor:oxygen oxidoreductase (13-hydroxylating, lactonizing); androstenedione monooxygenase): O2 + Androstenedione + Donor-H2 = H2O + Testololactone + Acceptor
